RHEA:32847: a 1,2-diacyl-sn-glycero-3-phosphoethanolamine + a 1,2-diacyl-sn-glycerol = a triacyl-sn-glycerol + a 1-acyl-sn-glycero-3-phosphoethanolamine

Left side:
- a 1,2-diacyl-sn-glycero-3-phosphoethanolamine [1,2-diacyl-sn-glycero-3-phosphoethanolamine zwitterion]: CHEBI:64612; formula C7H12NO8PR2, charge 0; SMILES [1*]C(=O)OC[C@H](COP(=O)([O-])OCC[NH3+])OC([2*])=O
- a 1,2-diacyl-sn-glycerol [1,2-diacyl-sn-glycerol]: CHEBI:17815; formula C5H6O5R2, charge 0; SMILES [1*]C(=O)OC[C@H](CO)OC([2*])=O
Right side:
- a triacyl-sn-glycerol [triacyl-sn-glycerol]: CHEBI:64615; formula C6H5O6R3, charge 0; SMILES [1*]C(=O)OC[C@H](COC([3*])=O)OC([2*])=O
- a 1-acyl-sn-glycero-3-phosphoethanolamine [1-acyl-sn-glycero-3-phosphoethanolamine zwitterion]: CHEBI:64381; formula C6H13NO7PR, charge 0; SMILES [1*]C(=O)OC[C@@H](O)COP(=O)([O-])OCC[NH3+]
Reaction SMILES (left to right): [1*]C(=O)OC[C@H](COP(=O)([O-])OCC[NH3+])OC([2*])=O.[1*]C(=O)OC[C@H](CO)OC([2*])=O>>[1*]C(=O)OC[C@H](COC([3*])=O)OC([2*])=O.[1*]C(=O)OC[C@@H](O)COP(=O)([O-])OCC[NH3+]
Status: approved, chemically balanced.

Literature: PMID:18037386
